MNXR163155: Metabolism (Formation/Degradation) of TyrValMet

Reaction: L-valine (MNXM199) + L-methionine (MNXM738804) + L-tyrosine (MNXM76) = Tyrosyl-Valyl-Methionine (MNXM744970) + 2 H2O (WATER)
Mass and charge balanced.
Compounds:
- L-valine (MNXM199; chebi:57762), C5H11NO2, charge 0, SMILES CC(C)[C@H]([NH3+])C(=O)[O-]
- L-methionine (MNXM738804; chebi:57844), C5H11NO2S, charge 0, SMILES CSCC[C@H]([NH3+])C(=O)[O-]
- L-tyrosine (MNXM76; chebi:58315), C9H11NO3, charge 0, SMILES [NH3+][C@@H](CC1=CC=C(O)C=C1)C(=O)[O-]
- Tyrosyl-Valyl-Methionine (MNXM744970; biggM:tyrvalmet), C19H29N3O5S, charge 0, SMILES CSCC[C@@H](NC(=O)[C@@H](NC(=O)[C@H](N)CC1=CC=C(O)C=C1)C(C)C)C(=O)O
- H2O (WATER; mnx:WATER), H2O, charge 0, SMILES [H]O[H]

The same reaction in each source database:
- BiGG TYRVALMETr (Metabolism (Formation/Degradation) of TyrValMet): L-Methionine + L-Tyrosine + L-Valine = 2 H2O H2O + Tyrosyl-Valyl-Methionine
- VMH TYRVALMETr: 2 Water + Tyrosyl-Valyl-Methionine => L-methionine + L-tyrosine + L-valine
